iHN637: Phenylalanine Metabolism
Organism: Clostridium ljungdahlii DSM 13528
4 reactions and 4 genes.

1. L-alanine transaminase (ALATA_L), EC 2.6.1.2
   2-Oxoglutarate + L-Alanine <=> L-Glutamate + Pyruvate  (cytosol)
   Genes: CLJU_RS10450

2. Tyrosine transaminase (TYRTA), EC 2.6.1.57, 2.6.1.5, 2.6.1.9, 2.6.1.1
   2-Oxoglutarate + L-Tyrosine <=> 3-(4-Hydroxyphenyl)pyruvate + L-Glutamate  (cytosol)
   Genes: CLJU_RS06550 or CLJU_RS02275

3. Phenylalanine transaminase (PHETA1), EC 2.6.1.57, 2.6.1.5, 2.6.1.9, 2.6.1.1
   2-Oxoglutarate + L-Phenylalanine <=> L-Glutamate + Phenylpyruvate  (cytosol)
   Genes: CLJU_RS06550 or CLJU_RS02275

4. Aspartate transaminase (ASPTA), EC 2.6.1.1
   2-Oxoglutarate + L-Aspartate <=> L-Glutamate + Oxaloacetate  (cytosol)
   Genes: CLJU_RS10450 or CLJU_RS06550 or CLJU_RS14495

Genes: CLJU_RS10450, CLJU_RS06550, CLJU_RS02275, CLJU_RS14495